Phytoene biosynthesis in Mycobacterium tuberculosis (strain ATCC 25618 / H37Rv)

Class: Carotenoid biosynthesis

Member: Phytoene synthase, gene crtB (Rv3397c), UniProt P9WHP3, EC 2.5.1.-
  Cofactors: ATP, Mn(2+), Mg(2+)
  Function: Involved in the biosynthesis of carotenoids. Catalyzes the condensation of two molecules of geranylgeranyl diphosphate (GGPP) to give prephytoene diphosphate (PPPP) and the subsequent rearrangement of the cyclopropylcarbinyl intermediate to yield phytoene (By similarity).
